Target: FAM193B
Organism: Homo sapiens
Identifier: Q96PV7
Protein name: Protein FAM193B

Regulation collected from pathway and interaction resources:
- AR (Androgen receptor) regulates transcription of FAM193B [HTRIdb; PMID 20610535]
- E2F4 (Transcription factor E2F4) regulates transcription of FAM193B [HTRIdb; PMID 17531812]
- HIF1A (Hypoxia-inducible factor 1-alpha) regulates transcription of FAM193B [HTRIdb; PMID 19828020]
- Binding partners, no direction known: ATXN1 [HPRD, SPIKE; PMID 16713569]; LDOC1 [HPRD, SPIKE; PMID 16189514]

Intercellular roles and location: intracellular